Ubiquinol-8 biosynthesis in Levilactobacillus brevis
Subsystem of Ankrah2021 - Genome scale metabolic model of Drosophila gut microbe Lactobacillus brevis (BioModels MODEL2002040005), a genome-scale metabolic model of Levilactobacillus brevis. It holds 1 reaction and 2 genes.

1. Octaprenyl-hydroxybenzoate decarboxylase, EC 4.1.1.98
   3-Octaprenyl-4-hydroxybenzoate + H+ -> 2-Octaprenylphenol + CO2  (cytoplasm)
   Genes: LbDm2_1539 or LbDm2_1538

Genes: LbDm2_1539, LbDm2_1538